Regulon: spoIIID regulon
Species: Bacillus subtilis 168
Database: SubtiWiki
Description: transcriptional regulator
Regulator gene: transcriptional regulator (stage III sporulation)
Function: regulation of mother cell gene expression
Locus: BSU_36420

Activated targets (25):
- sigK (BSU_25760), RNA polymerase sporulation-specific sigma factor(sigma-K) (5' part of the gene)
Operon cotJA-cotJB-cotJC-yesJ-yesK
  - cotJA (BSU_06890), unknown
  - cotJB (BSU_06900), unknown
  - cotJC (BSU_06910), putative manganese catalase
  - yesJ (BSU_06920), unknown
  - yesK (BSU_06930), unknown
Operon cotH-cotB-ywrJ
  - cotH (BSU_36060), protein kinase
  - cotB (BSU_36050), spore coat protein (outer)
  - ywrJ (BSU_36040), sporulation protein
- yknT (BSU_14250), spore coat protein
- spoIVCA (BSU_25770), site-specific DNA recombinase
- gerE (BSU_28410), transcriptional regulator (LuxR-FixJ family)
- cotT (BSU_12090), spore coat protein (inner)
- sigKC (BSU_26390), RNA polymerase sporulation-specific sigma factor (SigK) (3' part of the interrupted sigK gene)
- cwlJ (BSU_02600), spore coat protein, cell wall hydrolase
- cotF (BSU_40530), spore coat protein
- gerR (BSU_15090), unknown
- spoVK (BSU_17420), AAA+ ATPase chaperone
- cmpA (BSU_04785), cortex morphogenic protein A, adapter protein targeting SpoIVA for degradation by ClpXP upon spore envelope defects
Operon yheC-yheD
  - yheC (BSU_09780), ATP-binding spore coat protein
  - yheD (BSU_09770), ATP-binding spore coat protein
Operon cotV-cotW-cotX
  - cotV (BSU_11780), spore crust protein (insoluble fraction)
  - cotW (BSU_11770), spore crust protein (insoluble fraction)
  - cotX (BSU_11760), spore crust protein (insoluble fraction)
- spoVM (BSU_15810), membrane curvature sensor

Repressed targets (42):
Operon spoIVFA-spoIVFB
  - spoIVFA (BSU_27980), inhibitor of SpoIVFB metalloprotease
  - spoIVFB (BSU_27970), intramembrane metalloprotease
Operon yqhV-spoIIIAA-spoIIIAB-spoIIIAC-spoIIIAD-spoIIIAE-spoIIIAF-spoIIIAG-spoIIIAH
  - yqhV (BSU_24440), unknown
  - spoIIIAA (BSU_24430), AAA protease
  - spoIIIAB (BSU_24420), component of a type III secretion system
  - spoIIIAC (BSU_24410), component of a type III secretion system
  - spoIIIAD (BSU_24400), component of a type III secretion system
  - spoIIIAE (BSU_24390), component of a type III secretion system
  - spoIIIAF (BSU_24380), component of a type III secretion system
  - spoIIIAG (BSU_24370), component of a type III secretion system
  - spoIIIAH (BSU_24360), part of the transmembrane channel linking the mother cell and the forespore
- cotC (BSU_17700), spore coat protein (outer)
Operon murG-murB-divIB-ylxW-ylxX-sbp
  - murG (BSU_15220), UDP-N-acetylglucosamine-N-acetylmuramyl-(pentapeptide)pyrophosphoryl-undecaprenol N-acetylglucosamine transferase
  - murB (BSU_15230), UDP-N-acetylenolpyruvoylglucosamine reductase
  - divIB (BSU_15240), cell-division protein, member of the divisome
  - ylxW (BSU_15250), unknown
  - ylxX (BSU_15260), unknown
  - sbp (BSU_15270), unknown
Operon murE-mraY-murD-spoVE-murG-murB-divIB-ylxW-ylxX-sbp
  - murE (BSU_15180), UDP-N-acetylmuramoyl-L-alanyl-D-glutamyl-meso-2,6-diaminopimelate synthetase
  - mraY (BSU_15190), phospho-N-acetylmuramoyl-pentapeptide-transferase (meso-2,6-diaminopimelate)
  - murD (BSU_15200), UDP-N-acetylmuramoyl-L-alanyl-D-glutamate synthetase
  - spoVE (BSU_15210), SEDS family peptidoglycan glycosyltransferase
- yaaH (BSU_00160), N-acetylglucosaminidase
- spoVD (BSU_15170), penicillin-binding protein (spore cortex)
- ypjB (BSU_22520), unknown
Operon spoIIIM-ispG
  - yqfZ (BSU_25060), single LysM domain-containing protein
  - ispG (BSU_25070), 1-hydroxy-2-methyl-2-(E)-butenyl-4-diphosphate synthase
- yhaX (BSU_09830), spore coat protein
- cotD (BSU_22200), spore coat protein (inner)
- gerM (BSU_28380), SpoIIQ recruitment factor
Operon yugU-yuzH
  - yugU (BSU_31280), unknown
  - yuzH (BSU_31279), unknown
- pdaB (BSU_01570), polysaccharide deacetylase
- spoVV (BSU_15030), dipicolinic acid transporter
Operon yqfC-yqfD
  - yqfC (BSU_25360), unknown
  - yqfD (BSU_25350), unknown
- spoIID (BSU_36750), lytic transglycosylase
- bofA (BSU_00230), inhibitor of SpoIVFB metalloprotease
- ylmC (BSU_15360), sporulation protein
Operon spoVB-yrzE
  - spoVB (BSU_27670), sporulation-specific MurJ family lipid II flippase
  - yrzE (BSU_27690), unknown
- spoIVA (BSU_22800), ATPase, basement layer protein for spore coat assembly
